Pathway: 1,4-dihydroxy-2-naphthoate biosynthesis
Organism: Nocardia farcinica (strain IFM 10152)

Class: Quinol/quinone metabolism

Sub-pathway: 1,4-dihydroxy-2-naphthoate from chorismate
Step 2 of 7: 2-succinyl-5-enolpyruvyl-6-hydroxy-3-cyclohexene-1-carboxylate synthase, gene menD (NFA_51330), UniProt Q5YPA6, EC 2.2.1.9
  isochorismate + 2-oxoglutarate + H(+) = 5-enolpyruvoyl-6-hydroxy-2-succinyl-cyclohex-3-ene-1-carboxylate + CO2 [RHEA:25593]
  Cofactors: Mg(2+), Mn(2+), thiamine diphosphate
  Function: Catalyzes the thiamine diphosphate-dependent decarboxylation of 2-oxoglutarate and the subsequent addition of the resulting succinic semialdehyde-thiamine pyrophosphate anion to isochorismate to yield 2-succinyl-5-enolpyruvyl-6-hydroxy-3-cyclohexene-1-carboxylate (SEPHCHC).
  Evidence for the pathway: by sequence model
